A KEGG ortholog group

Functional classification
KEGG Orthology (KO) > Brite Hierarchies > Protein families: genetic information processing > Transcription factors
Transcription factors > Eukaryotic type > beta-Scaffold factors with minor groove contacts > Runt

Name of this ortholog: RUNX transcription factor Runt
KEGG ortholog K20213
Symbol: RUN

Genes in model organisms
Drosophila melanogaster (fruit fly): run
Caenorhabditis elegans (nematode): rnt-1

References
Kania MA et al. The Drosophila segmentation gene runt encodes a novel nuclear regulatory protein that is also expressed in the developing nervous system. Genes Dev 4:1701-13 (1990) PMID:2249771
